Pathway: isopentenyl diphosphate biosynthesis via mevalonate pathway
Organism: Methanobrevibacter smithii

Class: Isoprenoid biosynthesis

Member: Anhydromevalonate phosphate decarboxylase, UniProt P22349, EC 4.1.1.126
  (2E)-3-methyl-5-phosphooxypent-2-enoate + H(+) => isopentenyl phosphate + CO2 [RHEA:78971]
  Cofactors: prenylated FMN, Mn(2+)
  Function: Catalyzes the conversion of trans-anhydromevalonate 5-phosphate (tAHMP) into isopentenyl phosphate (By similarity). Involved in the archaeal mevalonate (MVA) pathway, which provides fundamental precursors for isoprenoid biosynthesis, such as isopentenyl diphosphate (IPP) and dimethylallyl diphosphate (DMAPP) (By similarity).
  Evidence for the pathway: by similarity
